Reaction: 1,2-Diacyl-sn-glycerol(14:0/16:1(9Z)) + Phosphatidylcholine(20:5(5Z,8Z,11Z,14Z,17Z)/16:0) = 1-20:5(5Z,8Z,11Z,14Z,17Z)-2-lysophosphatidylcholine + Triacylglycerol (14:0/16:1(9Z)/16:0)
Not balanced or not checked.
Compounds:
- 1,2-Diacyl-sn-glycerol(14:0/16:1(9Z)) (MNXM1091499; biggM:12dgr1401619Z)
- Phosphatidylcholine(20:5(5Z,8Z,11Z,14Z,17Z)/16:0) (MNXM1093794; biggM:pc205n3160)
- 1-20:5(5Z,8Z,11Z,14Z,17Z)-2-lysophosphatidylcholine (MNXM1091654; biggM:1agpc205)
- Triacylglycerol (14:0/16:1(9Z)/16:0) (MNXM1094159; biggM:tag1401619Z160)

The same reaction in each source database:
- BiGG: 1-20:5(5Z,8Z,11Z,14Z,17Z)-2-lysophosphatidylcholine + Triacylglycerol (14:0/16:1(9Z)/16:0) = 1,2-Diacyl-sn-glycerol(14:0/16:1(9Z)) + Phosphatidylcholine(20:5(5Z,8Z,11Z,14Z,17Z)/16:0)

Names: Phospholipid: diacylglycerol acyltransferase (14:0/16:1(9Z)/16:0)

Source identifiers: BiGG PLDAGAT_MYRS_HDE_PALM_PC_6_c
MetaNetX MNXR161745
